A KEGG ortholog group

## Reactions catalysed
* Triacylglycerol + H2O <=> 1,2-Diacyl-sn-glycerol + Fatty acid (R02250)
* 1,2-Diacyl-sn-glycerol + H2O <=> 1-Acylglycerol + Fatty acid (R02687)

## Pathways
* Glycerolipid metabolism (map00561)
* Metabolic pathways (map01100)
* Biosynthesis of secondary metabolites (map01110)

## Modules
* Acylglycerol degradation (M00098)

## Functional classification
* Enzymes > 3. Hydrolases > 3.1  Acting on ester bonds > 3.1.1  Carboxylic-ester hydrolases > 3.1.1.3  triacylglycerol lipase

Name of this ortholog: TAG lipase / lysophosphatidylethanolamine acyltransferase
KEGG ortholog K14675
Symbol: TGL3
EC: 3.1.1.3, 2.3.1.-

## Genes in model organisms
* Saccharomyces cerevisiae (budding yeast): TGL3
* Schizosaccharomyces pombe (fission yeast): ptl1

## Cross-references
* GO: 0004806 0071618

## References
* Athenstaedt K et al. Identification and characterization of major lipid particle proteins of the yeast Saccharomyces cerevisiae. J Bacteriol 181:6441-8 (1999) doi:10.1128/JB.181.20.6441-6448.1999
* Athenstaedt K and Daum G. YMR313c/TGL3 encodes a novel triacylglycerol lipase located in lipid particles of Saccharomyces cerevisiae. J Biol Chem 278:23317-23 (2003) doi:10.1074/jbc.M302577200
